Caption: (A) Eukaryotic modification network of uridines at the wobble position 34. The weave results from the overlay of independently operating modification pathways, which modify at positions 2’-O of the ribose, C5 of the uridines, or O2 of the uridines. The lack of a fixed order of action generates a multitude of permutations. (B) Biosynthesis pathway of wybutosine derivatives. Note that transformations occur in a defined serial manner. Since branching pathways do not reunite, the pathway by which a given modification is generated is unambiguous. Numbers in parentheses refer to the TYW1-5 enzymes involved in each step and referred to in the main text. Question marks (?) indicate reactions for which the given enzyme is not known.
Paper: Post-transcriptional RNA modifications: Playing metabolic games in a cell's chemical legoland. Mark Helm, et al. Chem Biol. ;21(2):174-185. PMC3944000, F2
Pathway figure: Post-transcriptional RNA modifications: Playing metabolic games in a cell's chemical legoland
